Compound: C30 Botryococcene
KEGG compound C20432

## Properties
* Formula: C30H50
* Exact mass: 410.3913
* Mol weight: 410.718

## Reactions
* C30 Botryococcene + NADP+ + Diphosphate <=> Presqualene diphosphate + NADPH + H+ (R10194, EC 1.3.1.97)
* S-Adenosyl-L-methionine + C30 Botryococcene <=> S-Adenosyl-L-homocysteine + 3-Methyl-1,2-didehydro-2,3-dihydrobotryococcene (R10195, EC 2.1.1.263)
* S-Adenosyl-L-methionine + C30 Botryococcene <=> S-Adenosyl-L-homocysteine + 20-Methyl-21,22-didehydro-20,21-dihydrobotryococcene (R10197, EC 2.1.1.263)
* 2 S-Adenosyl-L-methionine + C30 Botryococcene <=> 2 S-Adenosyl-L-homocysteine + 3,20-Dimethyl-1,2,21,22-tetradehydro-2,3,20,21-tetrahydrobotryococcene (R10199, EC 2.1.1.263)

## Classification
* Lipids > PR  Prenol lipids > PR01 Isoprenoids > PR0106 C30 isoprenoids (triterpenes) > PR010603 Botryococcene triterpenoids

## Cross-references
* PubChem: 163312169
